A KEGG ortholog group

[Functional classification]
- KEGG Orthology (KO) > Not Included in Pathway or Brite > Unclassified: metabolism > Enzymes with EC numbers
- Enzymes > 1. Oxidoreductases > 1.8  Acting on a sulfur group of donors > 1.8.7  With an iron-sulfur protein as acceptor > 1.8.7.2  ferredoxin:thioredoxin reductase

Name of this ortholog: ferredoxin-thioredoxin reductase catalytic chain
KEGG ortholog K17892
Symbol: FTRC
EC: 1.8.7.2

[Genes in model organisms]
- Arabidopsis thaliana (thale cress): AT2G04700
- Oryza sativa japonica (Japanese rice): FTR-B
- Synechocystis sp. PCC 6803: ftrC

[Cross-references]
- COG: COG4802
- GO: 0030385

[References]
- Chow LP et al. Amino acid sequence of spinach ferredoxin:thioredoxin reductase catalytic subunit and identification of thiol groups constituting a redox-active disulfide and a [4Fe-4S] cluster. Eur J Biochem 231:149-56 (1995) PMID:7628465
